# gga-miR-20a-5p

Organism: Gallus gallus
Source: miRTarBase
Content: experimentally tested microRNA to target interactions; genes are those of the organism named

Repressed targets with strong evidence (1):
- IFNGR2 (interferon gamma receptor 2 (interferon gamma transducer 1)): Luciferase reporter assay, qRT-PCR (site GGAATAATGGCACTTTACTGTAAGA); PMID 36634655
